Organism: Cupriavidus pinatubonensis (strain JMP 134 / LMG 1197) (Cupriavidus necator (strain JMP 134))

Sub-pathway: heme O from protoheme
Step 1 of 1: Protoheme IX farnesyltransferase, gene ctaB (Reut_A0323), UniProt Q476H8, EC 2.5.1.141
  heme b + (2E,6E)-farnesyl diphosphate + H2O = Fe(II)-heme o + diphosphate [RHEA:28070]
  Location: Cell inner membrane; Multi-pass membrane protein
  Function: Converts heme B (protoheme IX) to heme O by substitution of the vinyl group on carbon 2 of heme B porphyrin ring with a hydroxyethyl farnesyl side group.
  Evidence for the pathway: by sequence model

Pathway: heme O biosynthesis (porphyrin-containing compound metabolism) in Cupriavidus pinatubonensis (strain JMP 134 / LMG 1197) (Cupriavidus necator (strain JMP 134)).
